A KEGG ortholog group

Modules:
Multidrug resistance, efflux pump MexCD-OprJ (M00639)

Functional classification:
KEGG Orthology (KO) > Brite Hierarchies > Protein families: signaling and cellular processes > Transporters
KEGG Orthology (KO) > Brite Hierarchies > Protein families: signaling and cellular processes > Antimicrobial resistance genes
Transporters > Other transporters > Accessory factors involved in transport
Antimicrobial resistance genes > Gene sets > Multipdrug resistance modules > Multidrug resistance, efflux pump MexCD-OprJ

The ortholog described above: membrane fusion protein, multidrug efflux system
KEGG ortholog K18295
Symbol: mexC

Genes in model organisms:
Pseudomonas aeruginosa PAO1: mexC

Cross-references:
COG: COG0845
TC: 8.A.1

References:
Poole K et al. Overexpression of the mexC-mexD-oprJ efflux operon in nfxB-type multidrug-resistant strains of Pseudomonas aeruginosa. Mol Microbiol 21:713-24 (1996) PMID:8878035
Depardieu F et al. Modes and modulations of antibiotic resistance gene expression. Clin Microbiol Rev 20:79-114 (2007) PMID:17223624
